Pathway figure: Zebrafish Cancer Predisposition Models
Paper: Zebrafish Cancer Predisposition Models. Kim Kobar, et al. Front Cell Dev Biol. 2021;9:660069. PMC8112447, F7
Candidate Danio rerio genes, from OCR of the figure and alias matching: fancd2, fanci, topbp1, atr, traip, fancm, faap100, rev1, brca2, atm, slx4, fan1, ercc1, rad51, rad51c
Candidate Homo sapiens genes, from OCR of the figure and alias matching: FANCD2, FANCI, TOPBP1, ATR, TRAIP, FANCM, FAAP100, REV1, BRCA2, ATM, SLX4, FAN1, ERCC1, BRCA1, RAD51, RAD51C
Candidate Mus musculus genes, from OCR of the figure and alias matching: Fancd2, Fanci, Topbp1, Atr, Traip, Fancm, Faap100, Rev1, Brca2, Atm, Slx4, Fan1, Ercc1, Brca1, Rad51, Rad51c

Caption: Molecular complexes formed and DNA repair pathways mediated by CPG proteins. (A) Mechanisms of ATR and ATM activation by different types of DNA damage. Stalled replication forks resulting from a blockage of replisome progression (indicated by the “STOP” diagram). The single-stranded DNA (ssDNA) region is recognized by Replication Protein A (RPA) forming the filaments which can then recruit ATR-ATRIP (ATR Interacting Protein) complexes. The RAD17-RFC complex (not shown) loads the 9-1-1 complex (RAD9-RAD1-HUS1) onto the ssDNA-dsDNA junction. RAD9 S387 phosphorylation provides a binding site for DNA topoisomerase 2-binding protein 1 (TopBP1), which in turn binds and activates ATR kinase. ATR phosphorylates and activates Chk1 kinase mediating many of its functional effects and directly phosphorylates many other target proteins. DNA double-strand breaks results in a complex signaling cascade resulting in binding of the MRN complex (MRE11-RAD50-NBN) to the DNA ends. MRN provides a DNA damage sensor platform for recruitment and activation of ATM, which then phosphorylates multiple targets including Chk2 responsible for cell cycle checkpoint activation and p53 activation. Chk2 and Chk1 can also functionally interact (hashed lines with arrows). p53 activation leads to apoptosis, cell cycle arrest and gene expression changes. (B) FA – BRCA2 pathway. A major role of this pathway is to respond to inter-strand crosslinks (ICL), which can be especially problematic during DNA replication since ICLs prevent replication fork convergence. At such blocked replication forks, TRAIP ubiquitin ligase ubiquitinates the CMG (CDC45-MCM-GINS) Helicase leading to its unloading. The ICL itself is recognized by FANCM / FAAP24 complex. FANCM then recruits the core FA complex components and FAAPs (FA associated proteins). E2 ubiquitin-conjugating enzyme FANCT and E3 ubiquitin ligase FANCL then cooperate to perform mono-ubiquitination of FANCD2 and FANCI forming the ID2 complex. Monoubiquitinated ID2 complex gets recruited the ICL lesion. In the process of unhooking, DNA near the ICL gets processed by nucleases to enable specific DNA repair pathways. The strand with the ICL structure gets repaired by Nucleotide Excision Repair (NER) and the translesion synthesis by REV1/Polζ, which gets recruited by the FA core complex. ID2 recruits FANCP (SLX4), FANCQ (ERCC1) and the nuclease FAN1 to mediate the ICL incision. The ID2 also interacts with BRCA2 (FANCD1), which gets recruited to the parts of blocked replication forks that will have to go through DNA recombination. BRCA2 in complex with BRCA1, BARD1, FANCN, FANCJ, RAD51 and RAD51C as well as other factors leads to loading of RAD51 into resected ssDNA regions, which can then participate in homologous recombination (HR). The figure was constructed based on the information in several recent reviews (; ; ; ).
